PGD
Type: protein
Organism: Homo sapiens
Identifier: P52209
Protein name: 6-phosphogluconate dehydrogenase, decarboxylating

Curated causal relations that act on it:
- FYN (Tyrosine-protein kinase Fyn) up-regulates the activity of PGD by phosphorylation at Tyr481 (GTVSSSSyNA).
  Evidence (PMID 30824700; Homo sapiens): 6PGD is phosphorylated at tyrosine (Y) 481 by Src family kinase Fyn. This phosphorylation enhances 6PGD activity by increasing its binding affinity to NADP+ and therefore activates the PPP for NADPH and ribose-5-phosphate, which consequently detoxifies intracellular reactive oxygen species (ROS) and accelerates DNA synthesis.
- NFE2L2 (Nuclear factor erythroid 2-related factor 2) increases the expression of PGD by transcriptional regulation (indirect).
  Evidence (PMID 22789539; Homo sapiens): We identified six genes involved in the PPP and NADPH production pathways as direct targets of Nrf2. To identify the target genes of NRF2 responsible for cell proliferation, we performed microarray analysis in A549 cells treated with NRF2 siRNA or control siRNA. We used three independent NRF2 siRNAs and selected genes whose expression levels were reduced to less than 66.7% of that of the control sample by all three siRNAs to minimize off-target effects (Table S1). In addition to the typical target genes of NRF2 encoding detoxifying enzymes and antioxidant proteins (cytoprotective genes), genes whose products are involved in the PPP (glucose-6-phosphate dehydrogenase [G6PD], phosphogluconate dehydrogenase [PGD], transketolase [TKT], and transaldolase 1 [TALDO1]) and de novo nucleotide synthesis (phosphoribosyl pyrophosphate amidotransferase [PPAT] and methylenetetrahydrofolate dehydrogenase 2 [MTHFD2]) were decreased by the NRF2 knockdown (Figure 1B). Genes encoding enzymes for NADPH synthesis (malic enzyme 1 [ME1] and isocitrate dehydrogenase 1 [IDH1]) were also decreased (Figure 1B). We also confirmed the reduction of the enzyme proteins encoded by these genes in the NRF2-knockdown cells (Figure 1C).
- NADPH(4-) (small molecule) down-regulates the activity of PGD by binding.
  Evidence (PMID 34765544; Homo sapiens): We determined that FASN inhibitor treatment resulted in NADPH accumulation and inhibition of PGDH enzyme activity. NADPH is a cofactor utilized by FASN, also a known allosteric inhibitor of PGDH. PGDH is the onl yrate-limiting unidirectional enzyme susceptible to allosteric inhibition by NADPH